Automatic matches of the figure's words to Homo sapiens gene names (unchecked): ACSL1, ACSL5, ACAA2, ECI1, ACY1, HADHA, HADHB, HSD17B10, AN

Caption: Comparative analysis of differentially expressed proteomic and differentially regulated metabolomic data. (A) Differentially expressed upregulated enzymes assigned to Fatty acid-β-oxidation pathway at 7 days (KEGG annotation), as indicated, (B) The same pathway was pinpointed with altered differential regulations of various metabolites, encompassing specifically Fatty acid metabolism (Acyl carnitine) and Medium Chain fatty acid functional modules. (C) The differentially regulated metabolites are indicated in subnetworks shown in rectangles on the right.
Paper: Characterizing the Key Metabolic Pathways of the Neonatal Mouse Heart Using a Quantitative Combinatorial Omics Approach. Maciej M. Lalowski, et al. Front Physiol. 2018;9:365. PMC5904546, F5
Pathway figure: Comparative analysis of differentially expressed proteomic and differentially regulated metabolomic data
